Pathway: L-rhamnose degradation
Organism: Lactiplantibacillus plantarum (strain ATCC BAA-793 / NCIMB 8826 / WCFS1) (Lactobacillus plantarum)

Class: Carbohydrate degradation

Sub-pathway: glycerone phosphate from L-rhamnose
Step 1 of 3: L-rhamnose isomerase, gene rhaA (lp_3593), UniProt Q88S51, EC 5.3.1.14
  L-rhamnopyranose = L-rhamnulose [RHEA:23160]
  Cofactors: Mn(2+)
  Location: Cytoplasm
  Function: Catalyzes the interconversion of L-rhamnose and L-rhamnulose.
  Evidence for the pathway: by sequence model
Step 2 of 3: Rhamnulokinase, gene rhaB (lp_3595), UniProt Q88S49, EC 2.7.1.5
  L-rhamnulose + ATP = L-rhamnulose 1-phosphate + ADP + H(+) [RHEA:20117]
  Cofactors: Mg(2+)
  Function: Involved in the catabolism of L-rhamnose (6-deoxy-L-mannose). Catalyzes the transfer of the gamma-phosphate group from ATP to the 1-hydroxyl group of L-rhamnulose to yield L-rhamnulose 1-phosphate.
  Evidence for the pathway: by sequence model
Step 3 of 3: Rhamnulose-1-phosphate aldolase, gene rhaD (lp_3592), UniProt Q88S52, EC 4.1.2.19
  L-rhamnulose 1-phosphate = (S)-lactaldehyde + dihydroxyacetone phosphate [RHEA:19689]
  Cofactors: Zn(2+)
  Location: Cytoplasm
  Evidence for the pathway: by sequence model
